EC 4.2.1.41: 5-dehydro-4-deoxyglucarate dehydratase

Reaction catalysed:
- 5-dehydro-4-deoxy-D-glucarate + H(+) = 2,5-dioxopentanoate + CO2 + H2O
Other names: 5-keto-4-deoxy-glucarate dehydratase; D-4-deoxy-5-ketoglucarate hydro-lyase
Class: Lyases (EC 4.-.-.-) > Carbon-oxygen lyases (EC 4.2.-.-) > Hydro-lyases (EC 4.2.1.-)
Rhea reactions: 5-dehydro-4-deoxy-D-glucarate + H(+) = 2,5-dioxopentanoate + CO2 + H2O (RHEA:24608)
Pathways recorded on its proteins:
- Carbohydrate acid metabolism; D-glucarate degradation; 2,5-dioxopentanoate from D-glucarate (59)

Swiss-Prot proteins (59 in 57 organisms):
- Acidovorax ebreus (strain TPSY) (Diaphorobacter sp. (strain TPSY)): Dtpsy_1793 (B9MJB2)
- Acidovorax sp. (strain JS42): Ajs_1993 (A1W7E4)
- Acinetobacter baumannii (strain AB0057): AB57_1185 (B7I9K0)
- Acinetobacter baumannii (strain AB307-0294): ABBFA_002443 (B7GX14)
- Acinetobacter baumannii (strain ATCC 17978 / DSM 105126 / CIP 53.77 / LMG 1025 / NCDC KC755 / 5377): A1S_1101 (A3M3N7)
- Acinetobacter baumannii (strain SDF): ABSDF1408 (B0VL04)
- Acinetobacter baylyi (strain ATCC 33305 / BD413 / ADP1): ACIAD0130 (Q6FFQ1)
- Agrobacterium fabrum (strain C58 / ATCC 33970) (Agrobacterium tumefaciens (strain C58)): Atu3140 (Q8UB77)
- Arthrobacter sp. (strain FB24): Arth_0037 (A0JQW8)
- Azotobacter vinelandii (strain DJ / ATCC BAA-1303): Avin_05220 (C1DJJ0)
- Bacillus licheniformis (strain ATCC 14580 / DSM 13 / JCM 2505 / CCUG 7422 / NBRC 12200 / NCIMB 9375 / NCTC 10341 / NRRL NRS-1264 / Gibson 46): BLi00284 (Q65NX1)
- Bacillus subtilis (strain 168): ycbC (P42235)
- Bordetella petrii (strain ATCC BAA-461 / DSM 12804 / CCUG 43448 / CIP 107267 / Se-1111R): Bpet3876 (A9I3W2)
- Bradyrhizobium diazoefficiens (strain JCM 10833 / BCRC 13528 / IAM 13628 / NBRC 14792 / USDA 110): blr5871 (Q89HW8)
- Bradyrhizobium sp. (strain BTAi1 / ATCC BAA-1182): BBta_6487 (A5EQF2)
- Bradyrhizobium sp. (strain ORS 278): BRADO1565 (A4YNH1)
- Cereibacter sphaeroides (strain ATCC 17023 / DSM 158 / JCM 6121 / CCUG 31486 / LMG 2827 / NBRC 12203 / NCIMB 8253 / ATH 2.4.1.) (Rhodobacter sphaeroides): RHOS4_36970 (Q3IW19)
- Cereibacter sphaeroides (strain ATCC 17029 / ATH 2.4.9) (Rhodobacter sphaeroides): Rsph17029_3393 (A3PQ70)
- Cereibacter sphaeroides (strain KD131 / KCTC 12085) (Rhodobacter sphaeroides): RSKD131_3189 (B9KW45)
- Chelativorans sp. (strain BNC1): Meso_1947 (Q11GY5)
- Corynebacterium glutamicum (strain ATCC 13032 / DSM 20300 / JCM 1318 / BCRC 11384 / CCUG 27702 / LMG 3730 / NBRC 12168 / NCIMB 10025 / NRRL B-2784 / 534): Cgl0453 (Q8NT57)
- Corynebacterium glutamicum (strain R): cgR_0526 (A4QB97)
- Delftia acidovorans (strain DSM 14801 / SPH-1): Daci_0251 (A9BQU2)
- Ectopseudomonas mendocina (strain ymp) (Pseudomonas mendocina): Pmen_1215 (A4XRL4)
- Gillisella ampelina (strain ATCC BAA-846 / DSM 112012 / S4) (Agrobacterium vitis): Avi_5701 (B9K1N4)
- Leptothrix cholodnii (strain ATCC 51168 / LMG 8142 / SP-6) (Leptothrix discophora (strain SP-6)): Lcho_1117 (B1Y3Z2)
- Methylobacterium radiotolerans (strain ATCC 27329 / DSM 1819 / JCM 2831 / NBRC 15690 / NCIMB 10815 / 0-1): Mrad2831_5150 (B1LW44)
- Nocardia farcinica (strain IFM 10152): NFA_35040 (Q5YTY9)
- Oceanobacillus iheyensis (strain DSM 14371 / CIP 107618 / JCM 11309 / KCTC 3954 / HTE831): OB2841 (Q8EMK1)
- Paracidovorax citrulli (strain AAC00-1) (Acidovorax citrulli): Aave_2587 (A1TQC1)
- Polaromonas naphthalenivorans (strain CJ2): Pnap_1596 (A1VMN2)
- Pseudarthrobacter chlorophenolicus (strain ATCC 700700 / DSM 12829 / CIP 107037 / JCM 12360 / KCTC 9906 / NCIMB 13794 / A6) (Arthrobacter chlorophenolicus): Achl_0351 (B8H9W6)
- Pseudomonas entomophila (strain DSM 28517 / CCUG 61470 / CECT 7985 / L48): PSEEN2658 (Q1IA73)
- Pseudomonas fluorescens (strain Pf0-1): Pfl01_0827 (Q3KI36)
- Pseudomonas putida (Arthrobacter siderocapsulatus): P42233
- Pseudomonas putida (strain ATCC 47054 / DSM 6125 / CFBP 8728 / NCIMB 11950 / KT2440): PP_3599 (Q88GW8)
- Pseudomonas putida (strain ATCC 700007 / DSM 6899 / JCM 31910 / BCRC 17059 / LMG 24140 / F1): Pput_3098 (A5W516)
- Pseudomonas putida (strain GB-1): PputGB1_2317 (B0KPL8)
- Pseudomonas putida (strain W619): PputW619_2814 (B1J9C7)
- Pseudomonas savastanoi pv. phaseolicola (strain 1448A / Race 6) (Pseudomonas syringae pv. phaseolicola (strain 1448A / Race 6)): PSPPH_4252 (Q48E20)
- Pseudomonas syringae pv. syringae (strain B728a): Psyr_4227 (Q4ZNL5)
- Pseudomonas syringae pv. tomato (strain ATCC BAA-871 / DC3000): PSPTO_4549 (Q87WJ7)
- Ralstonia nicotianae (strain ATCC BAA-1114 / GMI1000) (Ralstonia solanacearum): RSp0826 (Q8XRK5)
- Ralstonia pickettii (strain 12J): Rpic_4452 (B2UIZ4)
- Rhizobium meliloti (strain 1021) (Ensifer meliloti) (Sinorhizobium meliloti): RA0787 (Q92YS6)
- Rhizobium rhizogenes (strain K84 / ATCC BAA-868) (Agrobacterium radiobacter): Arad_9704 (B9JLF7)
- Rhodococcus jostii (strain RHA1): RHA1_ro03304 (Q0SBH9)
- Rhodococcus opacus (strain B4): ROP_28690 (C1B5J0)
- Saccharopolyspora erythraea (strain ATCC 11635 / DSM 40517 / JCM 4748 / NBRC 13426 / NCIMB 8594 / NRRL 2338): SACE_0344 (A4F6L9)
- Streptomyces avermitilis (strain ATCC 31267 / DSM 46492 / JCM 5070 / NBRC 14893 / NCIMB 12804 / NRRL 8165 / MA-4680): SAV_6360 (Q829P9), SAV_5580 (Q82BX4)
- Streptomyces coelicolor (strain ATCC BAA-471 / A3(2) / M145): SCO1895 (Q9X9X7), SCO2543 (Q9RDE8)
- Streptomyces griseus subsp. griseus (strain JCM 4626 / CBS 651.72 / NBRC 13350 / KCC S-0626 / ISP 5235): SGR_5617 (B1W1P9)
- Variovorax paradoxus (strain S110): Vapar_1729 (C5CU29)
- Xanthobacter versatilis: Xaut_3371 (A7IKQ7)
- Xanthomonas campestris pv. campestris (strain 8004): XC_0954 (Q4UY45)
- Xanthomonas campestris pv. campestris (strain ATCC 33913 / DSM 3586 / NCPPB 528 / LMG 568 / P 25): XCC3245 (Q8P5U0)
- Xanthomonas campestris pv. campestris (strain B100): xcc-b100_0940 (B0RPA3)
